A KEGG ortholog group

Pathways:
RNA polymerase (map03020)

Functional classification:
KEGG Orthology (KO) > Brite Hierarchies > Protein families: genetic information processing > Transcription machinery
Enzymes > 2. Transferases > 2.7  Transferring phosphorus-containing groups > 2.7.7  Nucleotidyltransferases > 2.7.7.6  DNA-directed RNA polymerase
Transcription machinery > Eukaryotic type > RNA polymerase II system > RNA polymerase II > Pol IV and V specific subunits
RNA polymerases [br01611.html] > RNA polymerases in prokaryotes and eukaryotes

Name of this ortholog: DNA-directed RNA polymerase V subunit 1
KEGG ortholog K16251
Symbol: NRPE1
EC: 2.7.7.6

Genes in model organisms:
Arabidopsis thaliana (thale cress): NRPD1B
Oryza sativa japonica (Japanese rice): 4328330

Cross-references:
GO: 0003899

References:
Ream TS et al. Subunit compositions of the RNA-silencing enzymes Pol IV and Pol V reveal their origins as specialized forms of RNA polymerase II. Mol Cell 33:192-203 (2009) doi:10.1016/j.molcel.2008.12.015
